Putative O-antigen transporter (rfbE, SF2100, UniProt P37781)

Organism: Escherichia coli K-12 MG1655
Location: Cell inner membrane; Multi-pass membrane protein (Potential)
General function: Involved in polysaccharide biosynthetic process
Specific function: Could be an O-antigen transporter

Gene Ontology
Component: cell part; membrane
Process: carbohydrate metabolic process; metabolic process; polysaccharide biosynthetic process; polysaccharide metabolic process; primary metabolic process

References
PMID 12384590, PMID 7507920, PMID 12704152